Caption: Schematic representation of striatal-associated decision-making neurocircuitry. Striatonigral D1 direct pathway neurons inhibit the SNr and release inhibition of thalamic activity, promoting behavior. Whereas, striatonigral D2 indirect pathway neurons inhibit the GP, disinhibiting the STN and exciting the SNr, which ultimately inhibits the thalamus and thus suppresses behavior. The balance between these opposing projections is likely to be regulated by glutamatergic and dopaminergic afferents, as well as GABAergic signaling within the striatum. DLS, Dorsolateral Striatum; DMS, Dorsomedial Striatum; GP, Globus Pallidus; NAc, Nucleus Accumbens; SNc, Substancia Nigra pars compacta; SNr, Substancia Nigra pars reticulata; STN, Subthalamic Nucleus; VTA, Ventral Tegmental Area.
Paper: Striatal direct and indirect pathways control decision-making behavior. Tom Macpherson, et al. Front Psychol. 2014;5:1301. PMC4228842, F1
Pathway figure: Schematic representation of striatal-associated decision-making neurocircuitry
